Curated chemical-gene interactions, Comparative Toxicogenomics Database
Organism: Cavia porcellus

The compound results in decreased activity of protein:
- ALOX5 (PMID 2724698)

Compound: Masoprocol (MeSH D009637)
